Organism: Porphyromonas gingivalis (Bacteroides gingivalis)

Sub-pathway: D-glyceraldehyde 3-phosphate and glycerone phosphate from D-glucose
Step 3 of 4: Pyrophosphate--fructose 6-phosphate 1-phosphotransferase, gene pfp, UniProt Q9FAF8, EC 2.7.1.90
  beta-D-fructose 6-phosphate + diphosphate = beta-D-fructose 1,6-bisphosphate + phosphate + H(+) [RHEA:13613] PMID:11886747
  Cofactors: Mg(2+)
  Regulation: Non-allosteric.
  Location: Cytoplasm
  Function: Catalyzes the phosphorylation of D-fructose 6-phosphate, the first committing step of glycolysis. Uses inorganic phosphate (PPi) as phosphoryl donor instead of ATP like common ATP-dependent phosphofructokinases (ATP-PFKs), which renders the reaction reversible, and can thus function both in glycolysis and gluconeogenesis. Consistently, PPi-PFK can replace the enzymes of both the forward (ATP-PFK) and reverse (fructose-bisphosphatase (FBPase)) reactions.
  Evidence for the pathway: by sequence model

Pathway: glycolysis (carbohydrate degradation) in Porphyromonas gingivalis (Bacteroides gingivalis).
